GMNN: pathway-derived functional interactions
Reactome functional interaction network. Organism: Homo sapiens.

- GMNN is acted on by [catalysis] ADRM1, ANAPC1, ANAPC10, ANAPC11, ANAPC15, ANAPC16, ANAPC2, ANAPC4, ANAPC5, ANAPC7, CDC16, CDC23, CDC26, CDC27, FZR1, PSMA1, PSMA2, PSMA3, PSMA4, PSMA5, PSMA6, PSMA7, PSMB1, PSMB2, PSMB3, PSMB4, PSMB5, PSMB6, PSMB7, PSMC1, PSMC2, PSMC3, PSMC4, PSMC5, PSMC6, PSMD1, PSMD11, PSMD12, PSMD13, PSMD14, PSMD2, PSMD3, PSMD6, PSMD7, PSMD8, SEM1, UBE2C, UBE2D1, UBE2E1, UBE2S.
- GMNN is functionally linked, without direction, to [same complex, shared input] CDT1.
- GMNN is functionally linked, without direction, to [shared input] RPS27A, UBA52, UBB, UBC.